Strychnine
organism not stated, Comparative Toxicogenomics Database, MeSH D013331

Effects on cell and tissue processes:
- Strychnine inhibits the reaction [Antimycin A results in increased cell death], in Kidney Tubules, Proximal (PMID 8015346)
